Pathway figure: Apoptosis and Autophagy: regulatory connections between two supposedly different processes
Paper: Apoptosis and Autophagy: regulatory connections between two supposedly different processes. Andrew Thorburn. Apoptosis. ;13(1):1-9. PMC2601595, Figure 3
Possible Homo sapiens genes, matched automatically to the figure's text: CASP3, CASP4, CASP2, CASP10, ATG5, CASP1, CASP14, CASP9, CASP6, FADD, CASP5, CASP12, CASP8, CASP7

Caption: The autophagy regulator Atg 5 induces caspase activation by interacting with the adaptor protein FADD, a component of the extrinsic apoptosis pathway. Alternatively, cleavage of Atg 5 by calpain causes the truncated Atg 5 protein to translocate to the mitochondria to induce MOMP resulting in cytochrome c release and caspase activation.
